MNXR151501: gibberellin-44 dioxygenase

Reaction: 2-oxoglutarate + (Pro-Pro-Gly)10 + O2 = CO2 + (Pro-4-hydroxy-Pro-Gly)10 + succinate + H2O
Not balanced or not checked.
Compounds:
- 2-oxoglutarate (MNXM1368744; chebi:16810), C5H4O5, charge -2, SMILES O=C([O-])CCC(=O)C(=O)[O-]
- (Pro-Pro-Gly)10 (MNXM163989; sabiorkM:27673)
- O2 (MNXM735438; chebi:15379), O2, charge 0, SMILES O=O
- CO2 (MNXM13; chebi:16526), CO2, charge 0, SMILES O=C=O
- (Pro-4-hydroxy-Pro-Gly)10 (MNXM163988; sabiorkM:27672)
- succinate (MNXM25; chebi:30031), C4H4O4, charge -2, SMILES O=C([O-])CCC(=O)[O-]
- H2O (WATER; mnx:WATER), H2O, charge 0, SMILES [H]O[H]
EC numbers: 1.14.11.12 (gibberellin-44 dioxygenase)

The same reaction in each source database:
- SABIO-RK 12654: O2 + 2-Oxoglutarate + (Pro-Pro-Gly)10 = H2O + CO2 + Succinate + (Pro-4-hydroxy-Pro-Gly)10
